Pathway figure: Insulin growth factor pathway and its relationship to intracellular signaling molecules
Paper: IGF1R immunohistochemistry in Ewing’s sarcoma as predictor of response to targeted therapy. Elizabeth Gonzalez, et al. Int J Health Sci (Qassim). 2020 Jul-Aug;14(4):17-21. PMC7346972, F1
Text mining of the figure suggests these Homo sapiens genes: IGF1R, BAD, MTOR, GAB1

Caption: Schematic representation of the insulin growth factor pathway and its relationship to intracellular signaling molecules
